A biochemical reaction

Equation
Linoleate + Oxygen <=> (9Z,12Z)-(11S)-11-Hydroperoxyoctadeca-9,12-dienoic acid

Compounds
Oxygen (C00007, O2)
Linoleate (C01595, C18H32O2)
(9Z,12Z)-(11S)-11-Hydroperoxyoctadeca-9,12-dienoic acid (C07338, C18H32O4)

Substrate-product pairs
Linoleate / (9Z,12Z)-(11S)-11-Hydroperoxyoctadeca-9,12-dienoic acid (RC01456)

Pathways
Linoleic acid metabolism (map00591)

This reaction is linoleate:oxygen 11S-oxidoreductase.
KEGG reaction R05718

Enzymes
linoleate 11-lipoxygenase (EC 1.13.11.45)

Orthologs
linoleate 11-lipoxygenase (K21794)

Cross-references
RHEA: 18996
